Published model T_Maritima: Nucleotide Salvage Pathway
Organism: Thermotoga maritima MSB8
60 reactions and 19 genes.
The model file names no subsystems; reactions are grouped by the subsystem or pathway that their identifiers have in BiGG, VMH, KEGG or MetaCyc, so a group may be only a fragment of its pathway.

1. adenylate kinase (ADK1), EC 2.7.4.3
   AMP + ATP ⇌ 2 ADP  (cytoplasm)
   Genes: TM_1479

2. adentylate kinase (GTP) (ADK3), EC 2.7.4.10, 2.7.4.4
   AMP + GTP ⇌ ADP + GDP  (cytoplasm)
   Genes: TM_1689

3. cytidylate kinase (CMP) (CYTK1), EC 2.7.4.14, 2.7.4.25
   ATP + CMP ⇌ ADP + CDP  (cytoplasm)
   Genes: TM_1443

4. nucleoside-diphosphate kinase (ATP:CDP) (NDPK3), EC 2.7.4.6
   ATP + CDP ⇌ ADP + CTP  (cytoplasm)

5. Nucleoside triphosphate pyrophosphorylase (ctp) (NTPP4), EC 3.6.1.65, 3.6.1.8, 3.6.1.9
   CTP + H2O → CMP + H+ + Diphosphate  (cytoplasm)
   Genes: TM_0913

6. ribonucleoside-triphosphate reductase (CTP) (RNTR3), EC 1.17.4.2
   CTP + Reduced thioredoxin → dCTP + H2O + Oxidized thioredoxin  (cytoplasm)
   Genes: TM_0385

7. nucleoside-diphosphate kinase (ATP:dCDP) (NDPK7), EC 2.7.4.6
   ATP + dCDP ⇌ ADP + dCTP  (cytoplasm)

8. Nucleoside triphosphate pyrophosphorylase (dctp) (NTPP3), EC 3.6.1.12, 3.6.1.65, 3.6.1.9
   dCTP + H2O → dCMP + H+ + Diphosphate  (cytoplasm)
   Genes: TM_0913

9. cytidylate kinase (dCMP) (CYTK2), EC 2.7.4.13, 2.7.4.14, 2.7.4.25
   ATP + dCMP ⇌ ADP + dCDP  (cytoplasm)
   Genes: TM_1443

10. 5'-nucleotidase (dCMP) (NTD3), EC 3.1.3.5, 3.1.3.89
   dCMP + H2O → Deoxycytidine + Phosphate  (cytoplasm)
   Genes: TM_1662

11. deoxycytidine deaminase (DCYTD), EC 3.5.4.5
   Deoxycytidine + H2O + H+ → Deoxyuridine + Ammonium  (cytoplasm)
   Genes: TM_0846

12. deoxyuridine kinase (ATP:Deoxyuridine) (DURIK1), EC 2.7.1.145, 2.7.1.21
   ATP + Deoxyuridine → ADP + dUMP + H+  (cytoplasm)
   Genes: TM_0401

13. 5'-nucleotidase (dUMP) (NTD1), EC 3.1.3.5, 3.1.3.89
   dUMP + H2O → Deoxyuridine + Phosphate  (cytoplasm)
   Genes: TM_1662

14. uridylate kinase (dUMP) (URIDK2r), EC 2.7.4.13, 2.7.4.4, 2.7.4.9
   ATP + dUMP ⇌ ADP + dUDP  (cytoplasm)
   Genes: TM_1443

15. ribonucleoside-diphosphate reductase (CDP) (RNDR3), EC 1.17.4.1
   CDP + Reduced thioredoxin → dCDP + H2O + Oxidized thioredoxin  (cytoplasm)
   Genes: TM_0118

16. nucleoside-diphosphate kinase (ATP:UDP) (NDPK2), EC 2.7.4.6
   ATP + UDP ⇌ ADP + UTP  (cytoplasm)

17. Nucleoside triphosphate pyrophosphorylase (utp) (NTPP8), EC 3.6.1.8, 3.6.1.9
   H2O + UTP → H+ + Diphosphate + UMP  (cytoplasm)
   Genes: TM_0913

18. 5'-nucleotidase (UMP) (NTD2), EC 3.1.3.5
   H2O + UMP → Phosphate + Uridine  (cytoplasm)
   Genes: TM_1662 or TM_1878

19. uridine kinase (ATP:Uridine) (URIK1), EC 2.7.1.213, 2.7.1.48
   ATP + Uridine → ADP + H+ + UMP  (cytoplasm)
   Genes: TM_0751

20. uridine kinase (GTP:Uridine) (URIK2), EC 2.7.1.48
   GTP + Uridine → GDP + H+ + UMP  (cytoplasm)
   Genes: TM_0751

21. ribonucleoside-triphosphate reductase (UTP) (RNTR4), EC 1.17.4.2
   Reduced thioredoxin + UTP → dUTP + H2O + Oxidized thioredoxin  (cytoplasm)
   Genes: TM_0385

22. dUTP diphosphatase (DUTPDP), EC 3.6.1.-, 3.6.1.23, 3.6.1.9
   dUTP + H2O → dUMP + H+ + Diphosphate  (cytoplasm)
   Genes: TM_0913

23. nicotinate-nucleotide adenylyltransferase (NNATr), EC 2.7.7.1, 2.7.7.18
   ATP + H+ + Nicotinate D-ribonucleotide ⇌ Deamino-NAD+ + Diphosphate  (cytoplasm)
   Genes: TM_0097

24. 5'-nucleotidase (CMP) (NTD4), EC 3.1.3.5, 3.1.3.91
   CMP + H2O → Cytidine + Phosphate  (cytoplasm)
   Genes: TM_1662 or TM_1878

25. cytidine deaminase (CYTD), EC 3.5.4.5
   Cytidine + H2O + H+ → Ammonium + Uridine  (cytoplasm)
   Genes: TM_0846

26. cytidine kinase (GTP) (CYTDK2), EC 2.7.1.213, 2.7.1.48
   Cytidine + GTP → CMP + GDP + H+  (cytoplasm)
   Genes: TM_0751

27. 5'-nucleotidase (AMP) (NTD7), EC 3.1.3.5
   AMP + H2O → Adenosine + Phosphate  (cytoplasm)
   Genes: TM_1662 or TM_1878

28. purine-nucleoside phosphorylase (Adenosine) (PUNP1), EC 2.4.2.1
   Adenosine + Phosphate ⇌ Adenine + alpha-D-Ribose 1-phosphate  (cytoplasm)
   Genes: TM_1737 or TM_1596

29. adenine phosphoribosyltransferase (ADPT), EC 2.4.2.7, 2.4.2.8
   Adenine + 5-Phospho-alpha-D-ribose 1-diphosphate → AMP + Diphosphate  (cytoplasm)
   Genes: TM_1384

30. purine-nucleoside phosphorylase (Deoxyadenosine) (PUNP2), EC 2.4.2.1
   Deoxyadenosine + Phosphate ⇌ 2-Deoxy-D-ribose 1-phosphate + Adenine  (cytoplasm)
   Genes: TM_1737 or TM_1596

31. purine-nucleoside phosphorylase (Deoxyguanosine) (PUNP4), EC 2.4.2.1, 2.4.2.4
   Deoxyguanosine + Phosphate ⇌ 2-Deoxy-D-ribose 1-phosphate + Guanine  (cytoplasm)
   Genes: TM_1737 or TM_1596

32. thymidine phosphorylase (TMDPP), EC 2.4.2.2, 2.4.2.4
   Phosphate + Thymidine ⇌ 2-Deoxy-D-ribose 1-phosphate + Thymine  (cytoplasm)
   Genes: TM_1653

33. guanine phosphoribosyltransferase (GUAPRT), EC 2.4.2.22, 2.4.2.7, 2.4.2.8
   Guanine + 5-Phospho-alpha-D-ribose 1-diphosphate → GMP + Diphosphate  (cytoplasm)
   Genes: TM_1384

34. guanylate kinase (GMP:ATP) (GK1), EC 2.7.4.8
   ATP + GMP ⇌ ADP + GDP  (cytoplasm)
   Genes: TM_1689

35. 5'-nucleotidase (GMP) (NTD9), EC 3.1.3.5
   GMP + H2O → Guanosine + Phosphate  (cytoplasm)
   Genes: TM_1662 or TM_1878

36. purine-nucleoside phosphorylase (Guanosine) (PUNP3), EC 2.4.2.1, 2.4.2.15
   Guanosine + Phosphate ⇌ Guanine + alpha-D-Ribose 1-phosphate  (cytoplasm)
   Genes: TM_1737 or TM_1596

37. purine-nucleoside phosphorylase (Inosine) (PUNP5), EC 2.4.2.1, 2.4.2.15
   Inosine + Phosphate ⇌ Hypoxanthine + alpha-D-Ribose 1-phosphate  (cytoplasm)
   Genes: TM_1737 or TM_1596

38. hypoxanthine phosphoribosyltransferase (Hypoxanthine) (HXPRT), EC 2.4.2.8
   Hypoxanthine + 5-Phospho-alpha-D-ribose 1-diphosphate → IMP + Diphosphate  (cytoplasm)
   Genes: TM_0206

39. 5'-nucleotidase (IMP) (NTD11), EC 3.1.3.5, 3.1.3.99
   H2O + IMP → Inosine + Phosphate  (cytoplasm)
   Genes: TM_1662 or TM_1878

40. Nucleoside triphosphate pyrophosphorylase (gtp) (NTPP2), EC 3.6.1.-, 3.6.1.8, 3.6.1.9
   GTP + H2O → GMP + H+ + Diphosphate  (cytoplasm)
   Genes: TM_0913

41. Nucleoside triphosphate pyrophosphorylase (atp) (NTPP6), EC 3.6.1.8, 3.6.1.9
   ATP + H2O → AMP + H+ + Diphosphate  (cytoplasm)
   Genes: TM_0913

42. ribonucleoside-diphosphate reductase (ADP) (RNDR1), EC 1.17.4.1
   ADP + Reduced thioredoxin → dADP + H2O + Oxidized thioredoxin  (cytoplasm)
   Genes: TM_0118

43. nucleoside-diphosphate kinase (ATP:dADP) (NDPK8), EC 2.7.4.6
   ATP + dADP ⇌ ADP + dATP  (cytoplasm)

44. Nucleoside triphosphate pyrophosphorylase (datp) (NTPP5), EC 3.6.1.19, 3.6.1.9
   dATP + H2O → dAMP + H+ + Diphosphate  (cytoplasm)
   Genes: TM_0913

45. 5'-nucleotidase (dAMP) (NTD6), EC 3.1.3.5, 3.1.3.89
   dAMP + H2O → Deoxyadenosine + Phosphate  (cytoplasm)
   Genes: TM_1662

46. ribonucleoside-diphosphate reductase (GDP) (RNDR2), EC 1.17.4.1
   GDP + Reduced thioredoxin → dGDP + H2O + Oxidized thioredoxin  (cytoplasm)
   Genes: TM_0118

47. nucleoside-diphosphate kinase (ATP:dGDP) (NDPK5), EC 2.7.4.6
   ATP + dGDP ⇌ ADP + dGTP  (cytoplasm)

48. Nucleoside triphosphate pyrophosphorylase (dgtp) (NTPP1), EC 3.6.1.-, 3.6.1.19, 3.6.1.9
   dGTP + H2O → dGMP + H+ + Diphosphate  (cytoplasm)
   Genes: TM_0913

49. 5'-nucleotidase (dGMP) (NTD8), EC 3.1.3.5, 3.1.3.89
   dGMP + H2O → Deoxyguanosine + Phosphate  (cytoplasm)
   Genes: TM_1662

50. ribonucleoside-diphosphate reductase (UDP) (RNDR4), EC 1.17.4.1
   Reduced thioredoxin + UDP → dUDP + H2O + Oxidized thioredoxin  (cytoplasm)
   Genes: TM_0118

51. ribonucleoside-triphosphate reductase (ATP) (RNTR1), EC 1.17.4.2
   ATP + Reduced thioredoxin → dATP + H2O + Oxidized thioredoxin  (cytoplasm)
   Genes: TM_0385

52. ribonucleoside-triphosphate reductase (GTP) (RNTR2), EC 1.17.4.2
   GTP + Reduced thioredoxin → dGTP + H2O + Oxidized thioredoxin  (cytoplasm)
   Genes: TM_0385

53. uracil phosphoribosyltransferase (UPPRT), EC 2.4.2.9
   5-Phospho-alpha-D-ribose 1-diphosphate + Uracil → Diphosphate + UMP  (cytoplasm)
   Genes: TM_0721

54. xanthine phosphoribosyltransferase (XPPT), EC 2.4.2.22, 2.4.2.8
   5-Phospho-alpha-D-ribose 1-diphosphate + Xanthine → Diphosphate + Xanthosine 5'-phosphate  (cytoplasm)
   Genes: TM_0206

55. 5'-nucleotidase (XMP) (NTD10), EC 3.1.3.5
   H2O + Xanthosine 5'-phosphate → Phosphate + Xanthosine  (cytoplasm)
   Genes: TM_1662 or TM_1878

56. dTMP kinase (DTMPK), EC 2.7.4.12, 2.7.4.13, 2.7.4.9
   ATP + dTMP ⇌ ADP + dTDP  (cytoplasm)
   Genes: TM_1099

57. nucleoside-diphosphate kinase (ATP:dTDP) (NDPK4), EC 2.7.4.6
   ATP + dTDP ⇌ ADP + dTTP  (cytoplasm)

58. Nucleoside triphosphate pyrophosphorylase (dttp) (NTPP7), EC 3.6.1.19, 3.6.1.9
   dTTP + H2O → dTMP + H+ + Diphosphate  (cytoplasm)
   Genes: TM_0913

59. 5'-nucleotidase (dTMP) (NTD5), EC 3.1.3.35, 3.1.3.5, 3.1.3.89
   dTMP + H2O → Phosphate + Thymidine  (cytoplasm)
   Genes: TM_1662

60. thymidine kinase (ATP:thymidine) (TMDK1), EC 2.7.1.145, 2.7.1.21
   ATP + Thymidine → ADP + dTMP + H+  (cytoplasm)
   Genes: TM_0401

Genes: TM_1479, TM_1689, TM_1384, TM_0846, TM_0751, TM_1443, TM_1099, TM_0401, TM_0913, TM_0206, TM_0097, TM_1662, TM_1878, TM_1737, TM_1596, TM_0118, TM_0385, TM_1653, TM_0721